# NT5E
Organism: Homo sapiens
Protein name: 5'-nucleotidase

Ligands in cell-cell communication lists:
1. FN1 (Fibronectin): listed by Baccin 2019 (via LIANA), CellTalkDB, Cellinker (via LIANA), EMBRACE (via LIANA), LIANA consensus, LRdb, NicheNet v2, OmniPath ligrecextra, Ramilowski 2015, connectomeDB2020, iTALK; secreted ligand; literature supported; PMID 9361795, 10470109
2. LAMA1 (Laminin subunit alpha-1): listed by Baccin 2019 (via LIANA), CellTalkDB, Cellinker (via LIANA), EMBRACE (via LIANA), LIANA consensus, LRdb, NicheNet v2, OmniPath ligrecextra, Ramilowski 2015, iTALK; literature supported; PMID 10470109
3. TNC (Tenascin): listed by EMBRACE (via LIANA), LRdb, OmniPath ligrecextra, Ramilowski 2015, iTALK; putative